A biochemical reaction

[Equation]
Hexadecanoyl-[acp] + NADP+ <=> trans-Hexadec-2-enoyl-[acp] + NADPH + H+

[Compounds]
NADPH (C00005, C21H30N7O17P3)
NADP+ (C00006, C21H29N7O17P3)
H+ (C00080, H)
trans-Hexadec-2-enoyl-[acp] (C05763, C16H29OSR)
Hexadecanoyl-[acp] (C05764, C16H31OSR)

[Substrate-product pairs]
NADPH / NADP+ (RC00001)
trans-Hexadec-2-enoyl-[acp] / Hexadecanoyl-[acp] (RC00052)

[Pathways]
Fatty acid biosynthesis (map00061)
Metabolic pathways (map01100)
Fatty acid metabolism (map01212)

[Modules]
Fatty acid biosynthesis, elongation (M00083)

This reaction is hexadecanoyl-[acp]:NADP+ trans-2-oxidoreductase.
KEGG reaction R04970

[Enzymes]
enoyl-[acyl-carrier-protein] reductase (NADPH, Si-specific) (EC 1.3.1.10)
enoyl-[acyl-carrier-protein] reductase (NADPH) (EC 1.3.1.104)
enoyl-[acyl-carrier-protein] reductase (NADPH, Re-specific) (EC 1.3.1.39)
fatty-acid synthase system (EC 2.3.1.85)
fatty-acyl-CoA synthase system (EC 2.3.1.86)
(EC 1.3.1.-)

[Orthologs]
enoyl-[acyl-carrier protein] reductase I (fabI, K00208): Arabidopsis MOD1; E. coli fabI
fatty acid synthase, animal type (FASN, K00665): human FASN
fatty acid synthase subunit beta, fungi type (FAS1, K00668): budding yeast FAS1
mitochondrial enoyl-[acyl-carrier protein] reductase / trans-2-enoyl-CoA reductase (MECR, NRBF1, K07512): human MECR; budding yeast ETR1; Arabidopsis AT3G45770
enoyl-[acyl-carrier protein] reductase III (fabL, K10780)
